sodium arsenite (part 42 of 66)
Homo sapiens, Comparative Toxicogenomics Database, MeSH C017947

- [sodium arsenite results in increased abundance of Arsenic] which results in increased expression of SLC1A5 mRNA (PMID 39836092)
- [[sodium arsenite results in increased abundance of Arsenic] co-treated with [manganese chloride results in increased abundance of Manganese]] results in decreased expression of SLC20A1 mRNA (PMID 39836092)
- [sodium arsenite results in increased abundance of Arsenic] which results in decreased expression of SLC20A1 mRNA (PMID 39836092)
- Acetylcysteine inhibits the reaction [sodium arsenite results in decreased expression of SLC22A17 mRNA] (PMID 31004932)
- [[sodium arsenite results in increased abundance of Arsenic] co-treated with [manganese chloride results in increased abundance of Manganese]] results in increased expression of SLC23A2 mRNA (PMID 39836092)
- [sodium arsenite results in increased abundance of Arsenic] which results in decreased expression of SLC25A10 mRNA (PMID 39836092)
- [[sodium arsenite results in increased abundance of Arsenic] co-treated with [manganese chloride results in increased abundance of Manganese]] results in increased expression of SLC25A19 mRNA (PMID 39836092)
- [sodium arsenite results in increased abundance of Arsenic] which results in increased expression of SLC25A19 mRNA (PMID 39836092)
- [[sodium arsenite results in increased abundance of Arsenic] co-treated with [manganese chloride results in increased abundance of Manganese]] results in increased expression of SLC25A22 mRNA (PMID 39836092)
- [sodium arsenite results in increased abundance of Arsenic] which results in increased expression of SLC25A22 mRNA (PMID 39836092)
- [[sodium arsenite results in increased abundance of Arsenic] co-treated with [manganese chloride results in increased abundance of Manganese]] results in increased expression of SLC25A24 mRNA (PMID 39836092)
- [[sodium arsenite results in increased abundance of Arsenic] co-treated with [manganese chloride results in increased abundance of Manganese]] results in increased expression of SLC25A30 mRNA (PMID 39836092)
- [sodium arsenite results in increased abundance of Arsenic] which results in increased expression of SLC25A30 mRNA (PMID 39836092)
- [[sodium arsenite results in increased abundance of Arsenic] co-treated with [manganese chloride results in increased abundance of Manganese]] results in increased expression of SLC25A32 mRNA (PMID 39836092)
- [sodium arsenite results in increased abundance of Arsenic] which results in increased expression of SLC25A32 mRNA (PMID 39836092)
- [sodium arsenite results in increased abundance of Arsenic] which results in increased expression of SLC25A33 mRNA (PMID 39836092)
- [sodium arsenite results in increased abundance of Arsenic] which results in increased expression of SLC25A36 mRNA (PMID 39836092)
- [[sodium arsenite results in increased abundance of Arsenic] co-treated with [manganese chloride results in increased abundance of Manganese]] results in increased expression of SLC25A4 mRNA (PMID 39836092)
- [sodium arsenite results in increased abundance of Arsenic] which results in increased expression of SLC25A4 mRNA (PMID 39836092)
- [[sodium arsenite results in increased abundance of Arsenic] co-treated with [manganese chloride results in increased abundance of Manganese]] results in decreased expression of SLC25A40 mRNA (PMID 39836092)
- [sodium arsenite results in increased abundance of Arsenic] which results in decreased expression of SLC25A40 mRNA (PMID 39836092)
- [sodium arsenite co-treated with Tretinoin] results in increased expression of SLC25A5 protein (PMID 39571964)
- [sodium arsenite results in increased abundance of Arsenic] which results in decreased expression of SLC25A51 mRNA (PMID 39836092)
- [sodium arsenite results in increased abundance of Arsenic] which results in increased expression of SLC25A52 mRNA (PMID 39836092)
- [sodium arsenite co-treated with Tretinoin] results in increased expression of SLC25A6 protein (PMID 39571964)
- [sodium arsenite results in increased abundance of Arsenic] which results in decreased expression of SLC26A2 mRNA (PMID 39836092)
- [[sodium arsenite results in increased abundance of Arsenic] co-treated with [manganese chloride results in increased abundance of Manganese]] results in decreased expression of SLC27A2 mRNA (PMID 39836092)
- [sodium arsenite results in increased abundance of Arsenic] which results in decreased expression of SLC27A2 mRNA (PMID 39836092)
- [sodium arsenite co-treated with lead acetate] results in decreased expression of SLC27A4 protein (PMID 38072110)
- [sodium arsenite co-treated with lead acetate] results in decreased expression of SLC2A1 protein (PMID 38072110)
- [sodium arsenite results in increased abundance of Arsenic] inhibits the reaction [[Deoxyglucose results in increased abundance of Glucose] which affects the localization of SLC2A1 protein] (PMID 31398423)
- [sodium arsenite results in increased abundance of arsenite] which results in decreased expression of SLC2A1 mRNA (PMID 38630284)
- [sodium arsenite results in increased abundance of Arsenic] which results in decreased expression of SLC2A10 mRNA (PMID 39836092)
- [sodium arsenite results in increased abundance of Arsenic] which results in increased expression of SLC2A14 mRNA (PMID 39836092)
- SLC2A3 protein affects the susceptibility to sodium arsenite (PMID 38067110)
- SLC2A3 protein results in increased susceptibility to sodium arsenite (PMID 38067110)
- [sodium arsenite co-treated with Cadmium Chloride co-treated with chromic oxide co-treated with chromous chloride co-treated with lead acetate] results in decreased expression of SLC2A3 mRNA (PMID 12634122)
- [[sodium arsenite results in increased abundance of Arsenic] co-treated with [manganese chloride results in increased abundance of Manganese]] results in increased expression of SLC2A3 mRNA (PMID 39836092)
- [sodium arsenite results in increased abundance of Arsenic] which results in increased expression of SLC2A3 mRNA (PMID 39836092)
- sodium arsenite results in decreased expression of and affects the localization of SLC2A4 protein (PMID 39771098)
- [sodium arsenite results in increased abundance of Arsenic] which results in decreased expression of SLC2A4 mRNA (PMID 36989998)
- sodium arsenite results in increased expression of and affects the localization of SLC2A4 protein (PMID 27287256)
- [sodium arsenite results in increased abundance of Arsenic] which results in decreased expression of SLC2A6 mRNA (PMID 39836092)
- [sodium arsenite co-treated with lead acetate] results in increased expression of SLC30A1 protein (PMID 38072110)
- [sodium arsenite results in increased abundance of Arsenic] which results in increased expression of SLC30A1 mRNA (PMID 39836092)
- [[sodium arsenite results in increased abundance of Arsenic] co-treated with [manganese chloride results in increased abundance of Manganese]] results in decreased expression of SLC30A4 mRNA (PMID 39836092)
- [[sodium arsenite results in increased abundance of Arsenic] co-treated with [manganese chloride results in increased abundance of Manganese]] results in increased expression of SLC30A5 mRNA (PMID 39836092)
- [sodium arsenite results in increased abundance of Arsenic] which results in increased expression of SLC30A5 mRNA (PMID 39836092)
- [[sodium arsenite results in increased abundance of Arsenic] co-treated with [manganese chloride results in increased abundance of Manganese]] results in increased expression of SLC30A6 mRNA (PMID 39836092)
- [sodium arsenite results in increased abundance of Arsenic] which results in increased expression of SLC30A6 mRNA (PMID 39836092)
- [[sodium arsenite results in increased abundance of Arsenic] co-treated with [manganese chloride results in increased abundance of Manganese]] results in increased expression of SLC30A7 mRNA (PMID 39836092)
- [sodium arsenite results in increased abundance of Arsenic] which results in increased expression of SLC30A7 mRNA (PMID 39836092)
- [sodium arsenite results in increased abundance of Arsenic] which results in increased expression of SLC31A1 mRNA (PMID 39836092)
- [sodium arsenite results in increased abundance of Arsenic] which results in increased expression of SLC31A2 mRNA (PMID 39836092)
- [[sodium arsenite results in increased abundance of Arsenic] co-treated with [manganese chloride results in increased abundance of Manganese]] results in increased expression of SLC33A1 mRNA (PMID 39836092)
- [sodium arsenite results in increased abundance of Arsenic] which results in increased expression of SLC33A1 mRNA (PMID 39836092)
- [sodium arsenite results in increased abundance of Arsenic] which results in increased expression of SLC35A3 mRNA (PMID 39836092)
- [[sodium arsenite results in increased abundance of Arsenic] co-treated with [manganese chloride results in increased abundance of Manganese]] results in increased expression of SLC35D1 mRNA (PMID 39836092)
- [sodium arsenite results in increased abundance of Arsenic] which results in increased expression of SLC35D1 mRNA (PMID 39836092)
- [[sodium arsenite results in increased abundance of Arsenic] co-treated with [manganese chloride results in increased abundance of Manganese]] results in decreased expression of SLC35E2B mRNA (PMID 39836092)
- [[sodium arsenite results in increased abundance of Arsenic] co-treated with [manganese chloride results in increased abundance of Manganese]] results in decreased expression of SLC35E3 mRNA (PMID 39836092)
- [sodium arsenite results in increased abundance of Arsenic] which results in decreased expression of SLC35E3 mRNA (PMID 39836092)
- [[sodium arsenite results in increased abundance of Arsenic] co-treated with [manganese chloride results in increased abundance of Manganese]] results in increased expression of SLC35F2 mRNA (PMID 39836092)
- [sodium arsenite results in increased abundance of Arsenic] which results in increased expression of SLC35F5 mRNA (PMID 39836092)
- [[sodium arsenite results in increased abundance of Arsenic] co-treated with [manganese chloride results in increased abundance of Manganese]] results in decreased expression of SLC37A3 mRNA (PMID 39836092)
- [sodium arsenite results in increased abundance of Arsenic] which results in decreased expression of SLC37A4 mRNA (PMID 39836092)
- [[sodium arsenite results in increased abundance of Arsenic] co-treated with [manganese chloride results in increased abundance of Manganese]] results in decreased expression of SLC38A2 mRNA (PMID 39836092)
- [sodium arsenite results in increased abundance of Arsenic] which results in decreased expression of SLC38A2 mRNA (PMID 39836092)
- [sodium arsenite results in increased abundance of Arsenic] which results in increased expression of SLC38A3 mRNA (PMID 39836092)
- [[sodium arsenite results in increased abundance of Arsenic] co-treated with [manganese chloride results in increased abundance of Manganese]] results in decreased expression of SLC38A8 mRNA (PMID 39836092)
- [sodium arsenite results in increased abundance of Arsenic] which results in decreased expression of SLC39A10 mRNA (PMID 39836092)
- [[sodium arsenite results in increased abundance of Arsenic] co-treated with [manganese chloride results in increased abundance of Manganese]] results in increased expression of SLC39A14 mRNA (PMID 39836092)
- [sodium arsenite results in increased abundance of Arsenic] which results in increased expression of SLC39A14 mRNA (PMID 39836092)
- [[sodium arsenite results in increased abundance of Arsenic] co-treated with [manganese chloride results in increased abundance of Manganese]] results in increased expression of SLC39A6 mRNA (PMID 39836092)
- [[sodium arsenite results in increased abundance of Arsenic] co-treated with [manganese chloride results in increased abundance of Manganese]] results in increased expression of SLC3A2 mRNA (PMID 39836092)
- [sodium arsenite results in increased abundance of Arsenic] which results in increased expression of SLC3A2 mRNA (PMID 39836092)
- ferrostatin-1 inhibits the reaction [[sodium arsenite results in increased abundance of Arsenic] which results in decreased expression of SLC40A1 protein] (PMID 37879473)
- salvianolic acid A inhibits the reaction [[sodium arsenite results in increased abundance of Arsenic] which results in decreased expression of SLC40A1 protein] (PMID 37879473)
- [sodium arsenite results in increased abundance of Arsenic] which results in decreased expression of SLC40A1 protein (PMID 37879473)
- [sodium arsenite results in increased abundance of Arsenic] which results in increased expression of SLC40A1 mRNA (PMID 39836092)
- [[sodium arsenite results in increased abundance of Arsenic] co-treated with [manganese chloride results in increased abundance of Manganese]] results in increased expression of SLC41A1 mRNA (PMID 39836092)
- [sodium arsenite results in increased abundance of Arsenic] which results in increased expression of SLC41A1 mRNA (PMID 39836092)
- [[sodium arsenite results in increased abundance of Arsenic] co-treated with [manganese chloride results in increased abundance of Manganese]] results in increased expression of SLC41A2 mRNA (PMID 39836092)
- [sodium arsenite results in increased abundance of Arsenic] which results in increased expression of SLC41A2 mRNA (PMID 39836092)
- [sodium arsenite results in increased abundance of Arsenic] which results in increased expression of SLC41A3 mRNA (PMID 39836092)
- [[sodium arsenite results in increased abundance of Arsenic] co-treated with [manganese chloride results in increased abundance of Manganese]] results in increased expression of SLC43A2 mRNA (PMID 39836092)
- [sodium arsenite results in increased abundance of Arsenic] which results in increased expression of SLC43A2 mRNA (PMID 39836092)
- sodium arsenite results in decreased expression of and affects the splicing of SLC43A3 mRNA (PMID 25879800)
- sodium arsenite results in increased expression of and affects the splicing of SLC45A4 mRNA (PMID 25879800)
- [sodium arsenite results in increased abundance of Arsenic] which results in increased expression of SLC48A1 mRNA (PMID 39836092)
- [[sodium arsenite results in increased abundance of Arsenic] co-treated with [manganese chloride results in increased abundance of Manganese]] results in increased expression of SLC4A11 mRNA (PMID 39836092)
- [sodium arsenite results in increased abundance of Arsenic] which results in increased expression of SLC4A11 mRNA (PMID 39836092)
- [sodium arsenite results in increased abundance of Arsenic] which results in increased expression of SLC4A1AP mRNA (PMID 39836092)
- [[sodium arsenite results in increased abundance of Arsenic] co-treated with [manganese chloride results in increased abundance of Manganese]] results in increased expression of SLC50A1 mRNA (PMID 39836092)
- [sodium arsenite results in increased abundance of Arsenic] which results in increased expression of SLC51A mRNA (PMID 39836092)
- [[sodium arsenite results in increased abundance of Arsenic] co-treated with [manganese chloride results in increased abundance of Manganese]] results in decreased expression of SLC52A1 mRNA (PMID 39836092)
- [[sodium arsenite results in increased abundance of Arsenic] co-treated with [manganese chloride results in increased abundance of Manganese]] results in increased expression of SLC66A1 mRNA (PMID 39836092)
- [sodium arsenite results in increased abundance of Arsenic] which results in increased expression of SLC66A1 mRNA (PMID 39836092)
- [[sodium arsenite results in increased abundance of Arsenic] co-treated with [manganese chloride results in increased abundance of Manganese]] results in increased expression of SLC67A2 mRNA (PMID 39836092)
- [[sodium arsenite results in increased abundance of Arsenic] co-treated with [manganese chloride results in increased abundance of Manganese]] results in decreased expression of SLC68A1 mRNA (PMID 39836092)
- [sodium arsenite results in increased abundance of Arsenic] which results in decreased expression of SLC68A1 mRNA (PMID 39836092)
- [sodium arsenite results in increased abundance of Arsenic] which results in increased expression of SLC6A6 mRNA (PMID 39836092)
- [sodium arsenite results in increased abundance of Arsenic] which results in decreased expression of SLC75A1 mRNA (PMID 39836092)
- [sodium arsenite results in increased abundance of Arsenic] which results in increased expression of SLC7A1 mRNA (PMID 39836092)
- [sodium arsenite co-treated with lead acetate] results in increased expression of SLC7A11 protein (PMID 38072110)
- [[sodium arsenite results in increased abundance of Arsenic] co-treated with [manganese chloride results in increased abundance of Manganese]] results in increased expression of SLC7A11 mRNA (PMID 39836092)
- [sodium arsenite results in increased abundance of Arsenic] which results in increased expression of SLC7A11 mRNA (PMID 39836092)
- [[sodium arsenite results in increased abundance of Arsenic] co-treated with [manganese chloride results in increased abundance of Manganese]] results in increased expression of SLC7A2 mRNA (PMID 39836092)
- [[sodium arsenite results in increased abundance of Arsenic] co-treated with [manganese chloride results in increased abundance of Manganese]] results in increased expression of SLC7A5 mRNA (PMID 39836092)
- [[sodium arsenite results in increased abundance of Arsenic] co-treated with [manganese chloride results in increased abundance of Manganese]] results in decreased expression of SLC8A1 mRNA (PMID 39836092)
- [sodium arsenite results in increased abundance of Arsenic] which results in decreased expression of SLC8A1 mRNA (PMID 39836092)
- [sodium arsenite results in increased abundance of Arsenic] which results in decreased expression of SLC8B1 mRNA (PMID 39836092)
- [[sodium arsenite results in increased abundance of Arsenic] co-treated with [manganese chloride results in increased abundance of Manganese]] results in increased expression of SLC9A1 mRNA (PMID 39836092)
- [[sodium arsenite results in increased abundance of Arsenic] co-treated with [manganese chloride results in increased abundance of Manganese]] results in increased expression of SLC9A7 mRNA (PMID 39836092)
- [sodium arsenite results in increased abundance of Arsenic] which results in increased expression of SLC9A7 mRNA (PMID 39836092)
- [[sodium arsenite results in increased abundance of Arsenic] co-treated with [manganese chloride results in increased abundance of Manganese]] results in decreased expression of SLC9D1 mRNA (PMID 39836092)
- [sodium arsenite results in increased abundance of Arsenic] which results in decreased expression of SLC9D1 mRNA (PMID 39836092)
- [[sodium arsenite results in increased abundance of Arsenic] co-treated with [manganese chloride results in increased abundance of Manganese]] results in decreased expression of SLCO2A1 mRNA (PMID 39836092)
- [sodium arsenite results in increased abundance of Arsenic] which results in decreased expression of SLCO2A1 mRNA (PMID 39836092)
- [[sodium arsenite results in increased abundance of Arsenic] co-treated with [manganese chloride results in increased abundance of Manganese]] results in increased expression of SLCO4A1 mRNA (PMID 39836092)
- [sodium arsenite results in increased abundance of Arsenic] which results in increased expression of SLCO4A1 mRNA (PMID 39836092)
- [sodium arsenite results in increased abundance of Arsenic] which results in increased expression of SLFN12 mRNA (PMID 39836092)
- [[sodium arsenite results in increased abundance of Arsenic] co-treated with [manganese chloride results in increased abundance of Manganese]] results in increased expression of SLIRP mRNA (PMID 39836092)
- [sodium arsenite results in increased abundance of Arsenic] which results in increased expression of SLIRP mRNA (PMID 39836092)
- [[sodium arsenite results in increased abundance of Arsenic] co-treated with [manganese chloride results in increased abundance of Manganese]] results in decreased expression of SLIT3 mRNA (PMID 39836092)
- [sodium arsenite results in increased abundance of Arsenic] which results in decreased expression of SLIT3 mRNA (PMID 39836092)
- sodium arsenite results in decreased expression of and affects the splicing of SLITRK4 mRNA (PMID 25879800)
- [[sodium arsenite results in increased abundance of Arsenic] co-treated with [manganese chloride results in increased abundance of Manganese]] results in decreased expression of SLITRK5 mRNA (PMID 39836092)
- [sodium arsenite results in increased abundance of Arsenic] which results in decreased expression of SLITRK5 mRNA (PMID 39836092)
- [sodium arsenite results in increased abundance of Arsenic] which results in increased expression of SLU7 mRNA (PMID 39836092)
- [sodium arsenite results in increased abundance of Arsenic] which results in decreased expression of SLX1A-SULT1A3 mRNA (PMID 39836092)
- Acetylcysteine inhibits the reaction [[Cadmium Chloride co-treated with sodium arsenite] results in increased expression of SMAD2 mRNA] (PMID 29408318)
- [Cadmium Chloride co-treated with sodium arsenite] results in increased expression of SMAD2 mRNA (PMID 29408318)
- [[sodium arsenite results in increased abundance of Arsenic] co-treated with [manganese chloride results in increased abundance of Manganese]] results in decreased expression of SMAD2 mRNA (PMID 39836092)
- [sodium arsenite results in increased abundance of Arsenic] which results in decreased expression of SMAD2 mRNA (PMID 39836092)
- [Acetylcysteine co-treated with Cadmium Chloride co-treated with sodium arsenite] results in decreased expression of SMAD3 mRNA (PMID 29408318)
- [[sodium arsenite results in increased abundance of Arsenic] co-treated with [manganese chloride results in increased abundance of Manganese]] results in decreased expression of SMAD3 mRNA (PMID 39836092)
- [sodium arsenite results in increased abundance of Arsenic] which results in decreased expression of SMAD3 mRNA (PMID 39836092)
- [[sodium arsenite results in increased abundance of Arsenic] co-treated with [manganese chloride results in increased abundance of Manganese]] results in decreased expression of SMAD4 mRNA (PMID 39836092)
- [[sodium arsenite results in increased abundance of Arsenic] co-treated with [manganese chloride results in increased abundance of Manganese]] results in decreased expression of SMAD6 mRNA (PMID 39836092)
- [sodium arsenite results in increased abundance of Arsenic] which results in decreased expression of SMAD6 mRNA (PMID 39836092)
- [[sodium arsenite results in increased abundance of Arsenic] co-treated with [manganese chloride results in increased abundance of Manganese]] results in decreased expression of SMAD7 mRNA (PMID 39836092)
- [[sodium arsenite results in increased abundance of Arsenic] co-treated with [manganese chloride results in increased abundance of Manganese]] results in increased expression of SMAGP mRNA (PMID 39836092)
- [sodium arsenite results in increased abundance of Arsenic] which results in increased expression of SMAGP mRNA (PMID 39836092)
- [sodium arsenite results in increased abundance of Arsenic] which results in decreased expression of SMARCA1 mRNA (PMID 39836092)
- [sodium arsenite results in increased abundance of Arsenic] which results in decreased expression of SMARCA4 mRNA (PMID 39836092)
- [sodium arsenite results in increased abundance of Arsenic] which results in decreased expression of SMARCB1 mRNA (PMID 39836092)
- [[sodium arsenite results in increased abundance of Arsenic] co-treated with [manganese chloride results in increased abundance of Manganese]] results in decreased expression of SMC2 mRNA (PMID 39836092)
- [sodium arsenite results in increased abundance of Arsenic] which results in decreased expression of SMC2 mRNA (PMID 39836092)
- [sodium arsenite co-treated with Tretinoin] results in decreased expression of SMC3 protein (PMID 39571964)
- [sodium arsenite results in increased abundance of Arsenic] which results in decreased expression of SMC5 mRNA (PMID 39836092)
- [sodium arsenite results in increased abundance of Arsenic] which results in decreased expression of SMCHD1 mRNA (PMID 39836092)
- [[sodium arsenite results in increased abundance of Arsenic] co-treated with [manganese chloride results in increased abundance of Manganese]] results in increased expression of SMCR8 mRNA (PMID 39836092)
- [sodium arsenite results in increased abundance of Arsenic] which results in decreased expression of SMG6 mRNA (PMID 39836092)
- [sodium arsenite results in increased abundance of Arsenic] which results in increased expression of SMIM13 mRNA (PMID 39836092)
- [sodium arsenite results in increased abundance of Arsenic] which results in increased expression of SMIM15 mRNA (PMID 39836092)
- [[sodium arsenite results in increased abundance of Arsenic] co-treated with [manganese chloride results in increased abundance of Manganese]] results in increased expression of SMN1 mRNA (PMID 39836092)
- [sodium arsenite results in increased abundance of Arsenic] which results in increased expression of SMN1 mRNA (PMID 39836092)
- [[sodium arsenite results in increased abundance of Arsenic] co-treated with [manganese chloride results in increased abundance of Manganese]] results in decreased expression of SMOC1 mRNA (PMID 39836092)
- [sodium arsenite results in increased abundance of Arsenic] which results in decreased expression of SMOC1 mRNA (PMID 39836092)
- [sodium arsenite results in increased abundance of Arsenic] which results in decreased expression of SMPD4 mRNA (PMID 39836092)
- [[sodium arsenite results in increased abundance of Arsenic] co-treated with [manganese chloride results in increased abundance of Manganese]] results in increased expression of SMTN mRNA (PMID 39836092)
- [sodium arsenite results in increased abundance of Arsenic] which results in increased expression of SMTN mRNA (PMID 39836092)
- [[sodium arsenite results in increased abundance of Arsenic] co-treated with [manganese chloride results in increased abundance of Manganese]] results in increased expression of SMUG1 mRNA (PMID 39836092)
- [sodium arsenite results in increased abundance of Arsenic] which results in increased expression of SMYD3 mRNA (PMID 39836092)
- [[sodium arsenite results in increased abundance of Arsenic] co-treated with [manganese chloride results in increased abundance of Manganese]] results in decreased expression of SMYD4 mRNA (PMID 39836092)
- [sodium arsenite results in increased abundance of Arsenic] which results in decreased expression of SMYD4 mRNA (PMID 39836092)
- 2-(4-morpholinyl)-8-phenyl-4H-1-benzopyran-4-one inhibits the reaction [[sodium arsenite results in increased abundance of Arsenic] which results in increased expression of SNAI1 mRNA] (PMID 39818140)
- 2-(4-morpholinyl)-8-phenyl-4H-1-benzopyran-4-one inhibits the reaction [[sodium arsenite results in increased abundance of Arsenic] which results in increased expression of SNAI1 protein] (PMID 33396024, 39818140)
- 4,6-dimorpholino-N-(4-nitrophenyl)-1,3,5-triazin-2-amine promotes the reaction [sodium arsenite results in increased expression of SNAI1 protein] (PMID 38977090)
- bafilomycin A1 promotes the reaction [[sodium arsenite results in increased abundance of Arsenic] which results in increased expression of SNAI1 protein] (PMID 32645460)
- Deoxyglucose inhibits the reaction [4,6-dimorpholino-N-(4-nitrophenyl)-1,3,5-triazin-2-amine promotes the reaction [sodium arsenite results in increased expression of SNAI1 protein]] (PMID 38977090)
- Deoxyglucose inhibits the reaction [roxadustat promotes the reaction [sodium arsenite results in increased expression of SNAI1 protein]] (PMID 38977090)
- Deoxyglucose inhibits the reaction [sodium arsenite results in increased expression of SNAI1 protein] (PMID 38977090)
- [Genistein co-treated with Lapatinib] inhibits the reaction [[sodium arsenite results in increased abundance of Arsenic] which results in increased expression of SNAI1 protein] (PMID 33396024)
- Genistein inhibits the reaction [[sodium arsenite results in increased abundance of Arsenic] which results in increased expression of SNAI1 mRNA] (PMID 33396024)
- Genistein inhibits the reaction [[sodium arsenite results in increased abundance of Arsenic] which results in increased expression of SNAI1 protein] (PMID 33396024)
- Lapatinib inhibits the reaction [[sodium arsenite results in increased abundance of Arsenic] which results in increased expression of SNAI1 mRNA] (PMID 33396024)
- Lapatinib inhibits the reaction [[sodium arsenite results in increased abundance of Arsenic] which results in increased expression of SNAI1 protein] (PMID 33396024)
- Lapatinib inhibits the reaction [sodium arsenite results in increased expression of SNAI1 protein] (PMID 32890875)
- LY 290042 inhibits the reaction [[sodium arsenite results in increased abundance of Arsenic] which results in increased expression of SNAI1 mRNA] (PMID 33396024)
- pyrazolanthrone inhibits the reaction [[sodium arsenite results in increased abundance of Arsenic] which results in increased expression of SNAI1 mRNA] (PMID 33396024)
- reparixin inhibits the reaction [[sodium arsenite results in increased abundance of Arsenic] which results in increased expression of SNAI1 protein] (PMID 33396024)
- roxadustat promotes the reaction [sodium arsenite results in increased expression of SNAI1 protein] (PMID 38977090)
- SB 203580 inhibits the reaction [[sodium arsenite results in increased abundance of Arsenic] which results in increased expression of SNAI1 mRNA] (PMID 33396024)
- SB 203580 inhibits the reaction [[sodium arsenite results in increased abundance of Arsenic] which results in increased expression of SNAI1 protein] (PMID 33396024)
- Sirolimus inhibits the reaction [sodium arsenite results in increased expression of SNAI1 mRNA] (PMID 28888487)
- SNAI1 protein affects the reaction [sodium arsenite results in increased expression of VIM protein] (PMID 28888487)
